Caption: Microbial systems producing vanillin and raspberry ketone. (a) Four metabolically engineered Escherichia coli strains from left to right: recombinant strain harbouring a pathway for production of vanillic acid from glucose with subsequent in vitro reduction of vanillic acid to vanillin by carboxylic acid reductase (CAR) (Li and Frost, ); strain in which genes that encode aldo‐keto reductases and alcohol dehydrogenases (Δrd/de) were deleted together with the introduction of a pathway for the biosynthesis of vanillin from glucose (Kunjapur et al., ); strain harbouring a pathway mimicking vanillin biosynthesis in plants capable of using L‐tyrosine, glucose, xylose or glycerol as substrates (Ni et al., ); strain harbouring enzymes for raspberry ketone production from fatty acids (Chang et al., ). (b) Metabolically engineered Saccharomyces cerevisiae and Schizosaccharomyces pombe containing the complete pathway for raspberry ketone and vanillin β‐D‐glycoside biosynthesis from glucose (Hansen et al., ; Lee et al., ). Abbreviations: 3dsd, 3‐dehydroshikimate dehydratase; aroB, 3‐dehydroquinate synthase; aroE, shikimate dehydrogenase; aroF/G, 3‐deoxy‐D‐arabinoheptulosonate 7‐phosphate synthase; aroZ/asbF, 3‐dehydroshikimate dehydratase; car, carboxylic acid reductase; ech, enoyl‐CoA hydratase/aldolase; fcs, trans‐feruloyl‐CoA synthetase; omt, O‐methyltransferase; peps, phosphoenolpyruvate synthetase; pptase, phosphopantetheinyl transferase; tkt, transketolase; tyrA, chorismate mutase/prephenate dehydrogenase; tyrR, a regulatory protein; ugt, UDP‐glucuronosyltransferase.
Paper: A whiff of the future: functions of phenylalanine‐derived aroma compounds and advances in their industrial production. Oded Skaliter, et al. Plant Biotechnol J. 2022 Sep;20(9):1651-1669. PMC9398379, F3
Pathway figure: Whiff of the future: functions of phenylalanine‐derived aroma compounds and advances in their industrial production
